Candidate Homo sapiens genes, from OCR of the figure and alias matching: ITGB1, MTOR, CTNNB1
Candidate Mus musculus genes, from OCR of the figure and alias matching: ras, Itgb1, Mtor, Ctnnb1

Caption: Important role of mTOR related pathway in metabolic reorganization of breast cancer. PI3K and Ras regulate Akt and ERK, which in turn induce changes in intermediate metabolism to promote anabolic processes. Potential Notch signaling crosstalk with other pathways in breast cancer. In addition, they also induce the activation of mTORC1, thus further supporting the rewiring of cellular metabolism and anabolic metabolism progress. Through various mechanisms Akt, ERK and mTORC1 stimulate aerobic glycolysis, lipid synthesis, the pentose phosphate, oxidative phosphorylation, autophagy, thus producing the major components necessary for cell growth and proliferation. These networks of signaling cascades, their interconnection and regulation allow the cells to maintain energetic balance and allow for the physiological adaptation to the ever-changing environment.
Paper: Relationship between metabolic reprogramming and drug resistance in breast cancer. Linlin Lv, et al. Front Oncol. 2022;12:942064. PMC9434120, F2
Pathway figure: Relationship between metabolic reprogramming and drug resistance in breast cancer
